4-(5-benzo(1,3)dioxol-5-yl-4-pyridin-2-yl-1H-imidazol-2-yl)benzamide (part 86 of 119)
Homo sapiens, Comparative Toxicogenomics Database, MeSH C459179

- [NOG protein co-treated with p-Chloromercuribenzoic Acid co-treated with dorsomorphin co-treated with 4-(5-benzo(1,3)dioxol-5-yl-4-pyridin-2-yl-1H-imidazol-2-yl)benzamide] results in decreased expression of POU3F1 mRNA (PMID 27188386)
- [NOG protein co-treated with p-Chloromercuribenzoic Acid co-treated with dorsomorphin co-treated with 4-(5-benzo(1,3)dioxol-5-yl-4-pyridin-2-yl-1H-imidazol-2-yl)benzamide] results in decreased expression of POU3F2 mRNA (PMID 27188386)
- [NOG protein co-treated with p-Chloromercuribenzoic Acid co-treated with dorsomorphin co-treated with 4-(5-benzo(1,3)dioxol-5-yl-4-pyridin-2-yl-1H-imidazol-2-yl)benzamide] results in decreased expression of POU4F1 mRNA (PMID 27188386)
- [NOG protein co-treated with p-Chloromercuribenzoic Acid co-treated with dorsomorphin co-treated with 4-(5-benzo(1,3)dioxol-5-yl-4-pyridin-2-yl-1H-imidazol-2-yl)benzamide] results in decreased expression of PPIL2 mRNA (PMID 27188386)
- [NOG protein co-treated with p-Chloromercuribenzoic Acid co-treated with dorsomorphin co-treated with 4-(5-benzo(1,3)dioxol-5-yl-4-pyridin-2-yl-1H-imidazol-2-yl)benzamide] results in decreased expression of PPP1R16A mRNA (PMID 27188386)
- [NOG protein co-treated with p-Chloromercuribenzoic Acid co-treated with dorsomorphin co-treated with 4-(5-benzo(1,3)dioxol-5-yl-4-pyridin-2-yl-1H-imidazol-2-yl)benzamide] results in decreased expression of PPP1R1C mRNA (PMID 27188386)
- [NOG protein co-treated with p-Chloromercuribenzoic Acid co-treated with dorsomorphin co-treated with 4-(5-benzo(1,3)dioxol-5-yl-4-pyridin-2-yl-1H-imidazol-2-yl)benzamide] results in decreased expression of PPP2R2B mRNA (PMID 27188386)
- [NOG protein co-treated with p-Chloromercuribenzoic Acid co-treated with dorsomorphin co-treated with 4-(5-benzo(1,3)dioxol-5-yl-4-pyridin-2-yl-1H-imidazol-2-yl)benzamide] results in decreased expression of PRIMA1 mRNA (PMID 27188386)
- [NOG protein co-treated with p-Chloromercuribenzoic Acid co-treated with dorsomorphin co-treated with 4-(5-benzo(1,3)dioxol-5-yl-4-pyridin-2-yl-1H-imidazol-2-yl)benzamide] results in decreased expression of PRKCB mRNA (PMID 27188386)
- [NOG protein co-treated with p-Chloromercuribenzoic Acid co-treated with dorsomorphin co-treated with 4-(5-benzo(1,3)dioxol-5-yl-4-pyridin-2-yl-1H-imidazol-2-yl)benzamide] results in decreased expression of PRSS23 mRNA (PMID 27188386)
- [NOG protein co-treated with p-Chloromercuribenzoic Acid co-treated with dorsomorphin co-treated with 4-(5-benzo(1,3)dioxol-5-yl-4-pyridin-2-yl-1H-imidazol-2-yl)benzamide] results in decreased expression of PSMB8 mRNA (PMID 27188386)
- [NOG protein co-treated with p-Chloromercuribenzoic Acid co-treated with dorsomorphin co-treated with 4-(5-benzo(1,3)dioxol-5-yl-4-pyridin-2-yl-1H-imidazol-2-yl)benzamide] results in decreased expression of PTGS1 mRNA (PMID 27188386)
- [NOG protein co-treated with p-Chloromercuribenzoic Acid co-treated with dorsomorphin co-treated with 4-(5-benzo(1,3)dioxol-5-yl-4-pyridin-2-yl-1H-imidazol-2-yl)benzamide] results in decreased expression of PTN mRNA (PMID 27188386)
- [NOG protein co-treated with p-Chloromercuribenzoic Acid co-treated with dorsomorphin co-treated with 4-(5-benzo(1,3)dioxol-5-yl-4-pyridin-2-yl-1H-imidazol-2-yl)benzamide] results in decreased expression of PTRH1 mRNA (PMID 27188386)
- [NOG protein co-treated with p-Chloromercuribenzoic Acid co-treated with dorsomorphin co-treated with 4-(5-benzo(1,3)dioxol-5-yl-4-pyridin-2-yl-1H-imidazol-2-yl)benzamide] results in decreased expression of PTX3 mRNA (PMID 27188386)
- [NOG protein co-treated with p-Chloromercuribenzoic Acid co-treated with dorsomorphin co-treated with 4-(5-benzo(1,3)dioxol-5-yl-4-pyridin-2-yl-1H-imidazol-2-yl)benzamide] results in decreased expression of PXK mRNA (PMID 27188386)
- [NOG protein co-treated with p-Chloromercuribenzoic Acid co-treated with dorsomorphin co-treated with 4-(5-benzo(1,3)dioxol-5-yl-4-pyridin-2-yl-1H-imidazol-2-yl)benzamide] results in decreased expression of PYGO1 mRNA (PMID 27188386)
- [NOG protein co-treated with p-Chloromercuribenzoic Acid co-treated with dorsomorphin co-treated with 4-(5-benzo(1,3)dioxol-5-yl-4-pyridin-2-yl-1H-imidazol-2-yl)benzamide] results in decreased expression of PYM1 mRNA (PMID 27188386)
- [NOG protein co-treated with p-Chloromercuribenzoic Acid co-treated with dorsomorphin co-treated with 4-(5-benzo(1,3)dioxol-5-yl-4-pyridin-2-yl-1H-imidazol-2-yl)benzamide] results in decreased expression of RAB33A mRNA (PMID 27188386)
- [NOG protein co-treated with p-Chloromercuribenzoic Acid co-treated with dorsomorphin co-treated with 4-(5-benzo(1,3)dioxol-5-yl-4-pyridin-2-yl-1H-imidazol-2-yl)benzamide] results in decreased expression of RAB3C mRNA (PMID 27188386)
- [NOG protein co-treated with p-Chloromercuribenzoic Acid co-treated with dorsomorphin co-treated with 4-(5-benzo(1,3)dioxol-5-yl-4-pyridin-2-yl-1H-imidazol-2-yl)benzamide] results in decreased expression of RAB40B mRNA (PMID 27188386)
- [NOG protein co-treated with p-Chloromercuribenzoic Acid co-treated with dorsomorphin co-treated with 4-(5-benzo(1,3)dioxol-5-yl-4-pyridin-2-yl-1H-imidazol-2-yl)benzamide] results in decreased expression of RABGAP1L mRNA (PMID 27188386)
- [NOG protein co-treated with p-Chloromercuribenzoic Acid co-treated with dorsomorphin co-treated with 4-(5-benzo(1,3)dioxol-5-yl-4-pyridin-2-yl-1H-imidazol-2-yl)benzamide] results in decreased expression of RAI2 mRNA (PMID 27188386)
- [NOG protein co-treated with p-Chloromercuribenzoic Acid co-treated with dorsomorphin co-treated with 4-(5-benzo(1,3)dioxol-5-yl-4-pyridin-2-yl-1H-imidazol-2-yl)benzamide] results in decreased expression of RBFOX3 mRNA (PMID 27188386)
- [NOG protein co-treated with p-Chloromercuribenzoic Acid co-treated with dorsomorphin co-treated with 4-(5-benzo(1,3)dioxol-5-yl-4-pyridin-2-yl-1H-imidazol-2-yl)benzamide] results in decreased expression of REPS2 mRNA (PMID 27188386)
- [NOG protein co-treated with p-Chloromercuribenzoic Acid co-treated with dorsomorphin co-treated with 4-(5-benzo(1,3)dioxol-5-yl-4-pyridin-2-yl-1H-imidazol-2-yl)benzamide] results in decreased expression of RET mRNA (PMID 27188386)
- [NOG protein co-treated with p-Chloromercuribenzoic Acid co-treated with dorsomorphin co-treated with 4-(5-benzo(1,3)dioxol-5-yl-4-pyridin-2-yl-1H-imidazol-2-yl)benzamide] results in decreased expression of RFLNB mRNA (PMID 27188386)
- [NOG protein co-treated with p-Chloromercuribenzoic Acid co-treated with dorsomorphin co-treated with 4-(5-benzo(1,3)dioxol-5-yl-4-pyridin-2-yl-1H-imidazol-2-yl)benzamide] results in decreased expression of RFX2 mRNA (PMID 27188386)
- [NOG protein co-treated with p-Chloromercuribenzoic Acid co-treated with dorsomorphin co-treated with 4-(5-benzo(1,3)dioxol-5-yl-4-pyridin-2-yl-1H-imidazol-2-yl)benzamide] results in decreased expression of RFX4 mRNA (PMID 27188386)
- [NOG protein co-treated with p-Chloromercuribenzoic Acid co-treated with dorsomorphin co-treated with 4-(5-benzo(1,3)dioxol-5-yl-4-pyridin-2-yl-1H-imidazol-2-yl)benzamide] results in decreased expression of RGMA mRNA (PMID 27188386)
- [NOG protein co-treated with p-Chloromercuribenzoic Acid co-treated with dorsomorphin co-treated with 4-(5-benzo(1,3)dioxol-5-yl-4-pyridin-2-yl-1H-imidazol-2-yl)benzamide] results in decreased expression of RGMB mRNA (PMID 27188386)
- [NOG protein co-treated with p-Chloromercuribenzoic Acid co-treated with dorsomorphin co-treated with 4-(5-benzo(1,3)dioxol-5-yl-4-pyridin-2-yl-1H-imidazol-2-yl)benzamide] results in decreased expression of RIGI mRNA (PMID 27188386)
- [NOG protein co-treated with p-Chloromercuribenzoic Acid co-treated with dorsomorphin co-treated with 4-(5-benzo(1,3)dioxol-5-yl-4-pyridin-2-yl-1H-imidazol-2-yl)benzamide] results in decreased expression of RIPPLY3 mRNA (PMID 27188386)
- [NOG protein co-treated with p-Chloromercuribenzoic Acid co-treated with dorsomorphin co-treated with 4-(5-benzo(1,3)dioxol-5-yl-4-pyridin-2-yl-1H-imidazol-2-yl)benzamide] results in decreased expression of RMST mRNA (PMID 27188386)
- [NOG protein co-treated with p-Chloromercuribenzoic Acid co-treated with dorsomorphin co-treated with 4-(5-benzo(1,3)dioxol-5-yl-4-pyridin-2-yl-1H-imidazol-2-yl)benzamide] results in decreased expression of RND2 mRNA (PMID 27188386)
- [NOG protein co-treated with p-Chloromercuribenzoic Acid co-treated with dorsomorphin co-treated with 4-(5-benzo(1,3)dioxol-5-yl-4-pyridin-2-yl-1H-imidazol-2-yl)benzamide] results in decreased expression of RNF125 mRNA (PMID 27188386)
- [NOG protein co-treated with p-Chloromercuribenzoic Acid co-treated with dorsomorphin co-treated with 4-(5-benzo(1,3)dioxol-5-yl-4-pyridin-2-yl-1H-imidazol-2-yl)benzamide] results in decreased expression of RNF32-DT mRNA (PMID 27188386)
- [NOG protein co-treated with p-Chloromercuribenzoic Acid co-treated with dorsomorphin co-treated with 4-(5-benzo(1,3)dioxol-5-yl-4-pyridin-2-yl-1H-imidazol-2-yl)benzamide] results in decreased expression of ROBO2 mRNA (PMID 27188386)
- [NOG protein co-treated with p-Chloromercuribenzoic Acid co-treated with dorsomorphin co-treated with 4-(5-benzo(1,3)dioxol-5-yl-4-pyridin-2-yl-1H-imidazol-2-yl)benzamide] results in decreased expression of RORB mRNA (PMID 27188386)
- [NOG protein co-treated with p-Chloromercuribenzoic Acid co-treated with dorsomorphin co-treated with 4-(5-benzo(1,3)dioxol-5-yl-4-pyridin-2-yl-1H-imidazol-2-yl)benzamide] results in decreased expression of RSBN1 mRNA (PMID 27188386)
- [NOG protein co-treated with p-Chloromercuribenzoic Acid co-treated with dorsomorphin co-treated with 4-(5-benzo(1,3)dioxol-5-yl-4-pyridin-2-yl-1H-imidazol-2-yl)benzamide] results in decreased expression of RSPO2 mRNA (PMID 27188386)
- [NOG protein co-treated with p-Chloromercuribenzoic Acid co-treated with dorsomorphin co-treated with 4-(5-benzo(1,3)dioxol-5-yl-4-pyridin-2-yl-1H-imidazol-2-yl)benzamide] results in decreased expression of RSPO3 mRNA (PMID 27188386)
- [NOG protein co-treated with p-Chloromercuribenzoic Acid co-treated with dorsomorphin co-treated with 4-(5-benzo(1,3)dioxol-5-yl-4-pyridin-2-yl-1H-imidazol-2-yl)benzamide] results in decreased expression of RUNDC3B mRNA (PMID 27188386)
- [NOG protein co-treated with p-Chloromercuribenzoic Acid co-treated with dorsomorphin co-treated with 4-(5-benzo(1,3)dioxol-5-yl-4-pyridin-2-yl-1H-imidazol-2-yl)benzamide] results in decreased expression of SALL3 mRNA (PMID 27188386)
- [NOG protein co-treated with p-Chloromercuribenzoic Acid co-treated with dorsomorphin co-treated with 4-(5-benzo(1,3)dioxol-5-yl-4-pyridin-2-yl-1H-imidazol-2-yl)benzamide] results in decreased expression of SAMD13 mRNA (PMID 27188386)
- [NOG protein co-treated with p-Chloromercuribenzoic Acid co-treated with dorsomorphin co-treated with 4-(5-benzo(1,3)dioxol-5-yl-4-pyridin-2-yl-1H-imidazol-2-yl)benzamide] results in decreased expression of SAMHD1 mRNA (PMID 27188386)
- [NOG protein co-treated with p-Chloromercuribenzoic Acid co-treated with dorsomorphin co-treated with 4-(5-benzo(1,3)dioxol-5-yl-4-pyridin-2-yl-1H-imidazol-2-yl)benzamide] results in decreased expression of SATB2 mRNA (PMID 27188386)
- [NOG protein co-treated with p-Chloromercuribenzoic Acid co-treated with dorsomorphin co-treated with 4-(5-benzo(1,3)dioxol-5-yl-4-pyridin-2-yl-1H-imidazol-2-yl)benzamide] results in decreased expression of SCN7A mRNA (PMID 27188386)
- [NOG protein co-treated with p-Chloromercuribenzoic Acid co-treated with dorsomorphin co-treated with 4-(5-benzo(1,3)dioxol-5-yl-4-pyridin-2-yl-1H-imidazol-2-yl)benzamide] results in decreased expression of SCUBE2 mRNA (PMID 27188386)
- [NOG protein co-treated with p-Chloromercuribenzoic Acid co-treated with dorsomorphin co-treated with 4-(5-benzo(1,3)dioxol-5-yl-4-pyridin-2-yl-1H-imidazol-2-yl)benzamide] results in decreased expression of SEC24B-AS1 mRNA (PMID 27188386)
- [NOG protein co-treated with p-Chloromercuribenzoic Acid co-treated with dorsomorphin co-treated with 4-(5-benzo(1,3)dioxol-5-yl-4-pyridin-2-yl-1H-imidazol-2-yl)benzamide] results in decreased expression of SELENOW mRNA (PMID 27188386)
- [NOG protein co-treated with p-Chloromercuribenzoic Acid co-treated with dorsomorphin co-treated with 4-(5-benzo(1,3)dioxol-5-yl-4-pyridin-2-yl-1H-imidazol-2-yl)benzamide] results in decreased expression of SEPTIN6 mRNA (PMID 27188386)
- [NOG protein co-treated with p-Chloromercuribenzoic Acid co-treated with dorsomorphin co-treated with 4-(5-benzo(1,3)dioxol-5-yl-4-pyridin-2-yl-1H-imidazol-2-yl)benzamide] results in decreased expression of SERPINB1 mRNA (PMID 27188386)
- [NOG protein co-treated with p-Chloromercuribenzoic Acid co-treated with dorsomorphin co-treated with 4-(5-benzo(1,3)dioxol-5-yl-4-pyridin-2-yl-1H-imidazol-2-yl)benzamide] results in decreased expression of SETD3 mRNA (PMID 27188386)
- [NOG protein co-treated with p-Chloromercuribenzoic Acid co-treated with dorsomorphin co-treated with 4-(5-benzo(1,3)dioxol-5-yl-4-pyridin-2-yl-1H-imidazol-2-yl)benzamide] results in decreased expression of SEZ6 mRNA (PMID 27188386)
- [NOG protein co-treated with p-Chloromercuribenzoic Acid co-treated with dorsomorphin co-treated with 4-(5-benzo(1,3)dioxol-5-yl-4-pyridin-2-yl-1H-imidazol-2-yl)benzamide] results in decreased expression of SFRP1 mRNA (PMID 27188386)
- [NOG protein co-treated with p-Chloromercuribenzoic Acid co-treated with dorsomorphin co-treated with 4-(5-benzo(1,3)dioxol-5-yl-4-pyridin-2-yl-1H-imidazol-2-yl)benzamide] results in decreased expression of SHISAL1 mRNA (PMID 27188386)
- [NOG protein co-treated with p-Chloromercuribenzoic Acid co-treated with dorsomorphin co-treated with 4-(5-benzo(1,3)dioxol-5-yl-4-pyridin-2-yl-1H-imidazol-2-yl)benzamide] results in decreased expression of SIX3 mRNA (PMID 27188386)
- [NOG protein co-treated with p-Chloromercuribenzoic Acid co-treated with dorsomorphin co-treated with 4-(5-benzo(1,3)dioxol-5-yl-4-pyridin-2-yl-1H-imidazol-2-yl)benzamide] results in decreased expression of SKIDA1 mRNA (PMID 27188386)
- [NOG protein co-treated with p-Chloromercuribenzoic Acid co-treated with dorsomorphin co-treated with 4-(5-benzo(1,3)dioxol-5-yl-4-pyridin-2-yl-1H-imidazol-2-yl)benzamide] results in decreased expression of SLC16A7 mRNA (PMID 27188386)
- [NOG protein co-treated with p-Chloromercuribenzoic Acid co-treated with dorsomorphin co-treated with 4-(5-benzo(1,3)dioxol-5-yl-4-pyridin-2-yl-1H-imidazol-2-yl)benzamide] results in decreased expression of SLC1A2 mRNA (PMID 27188386)
- [NOG protein co-treated with p-Chloromercuribenzoic Acid co-treated with dorsomorphin co-treated with 4-(5-benzo(1,3)dioxol-5-yl-4-pyridin-2-yl-1H-imidazol-2-yl)benzamide] results in decreased expression of SLC25A23 mRNA (PMID 27188386)
- [NOG protein co-treated with p-Chloromercuribenzoic Acid co-treated with dorsomorphin co-treated with 4-(5-benzo(1,3)dioxol-5-yl-4-pyridin-2-yl-1H-imidazol-2-yl)benzamide] results in decreased expression of SLC25A43 mRNA (PMID 27188386)
- [NOG protein co-treated with p-Chloromercuribenzoic Acid co-treated with dorsomorphin co-treated with 4-(5-benzo(1,3)dioxol-5-yl-4-pyridin-2-yl-1H-imidazol-2-yl)benzamide] results in decreased expression of SLC2A1 mRNA (PMID 27188386)
- [NOG protein co-treated with p-Chloromercuribenzoic Acid co-treated with dorsomorphin co-treated with 4-(5-benzo(1,3)dioxol-5-yl-4-pyridin-2-yl-1H-imidazol-2-yl)benzamide] results in decreased expression of SLC39A10 mRNA (PMID 27188386)
- [NOG protein co-treated with p-Chloromercuribenzoic Acid co-treated with dorsomorphin co-treated with 4-(5-benzo(1,3)dioxol-5-yl-4-pyridin-2-yl-1H-imidazol-2-yl)benzamide] results in decreased expression of SLC3A1 mRNA (PMID 27188386)
- [NOG protein co-treated with p-Chloromercuribenzoic Acid co-treated with dorsomorphin co-treated with 4-(5-benzo(1,3)dioxol-5-yl-4-pyridin-2-yl-1H-imidazol-2-yl)benzamide] results in decreased expression of SLC4A8 mRNA (PMID 27188386)
- [NOG protein co-treated with p-Chloromercuribenzoic Acid co-treated with dorsomorphin co-treated with 4-(5-benzo(1,3)dioxol-5-yl-4-pyridin-2-yl-1H-imidazol-2-yl)benzamide] results in decreased expression of SLC6A8 mRNA (PMID 27188386)
- [NOG protein co-treated with p-Chloromercuribenzoic Acid co-treated with dorsomorphin co-treated with 4-(5-benzo(1,3)dioxol-5-yl-4-pyridin-2-yl-1H-imidazol-2-yl)benzamide] results in decreased expression of SLITRK1 mRNA (PMID 27188386)
- [NOG protein co-treated with p-Chloromercuribenzoic Acid co-treated with dorsomorphin co-treated with 4-(5-benzo(1,3)dioxol-5-yl-4-pyridin-2-yl-1H-imidazol-2-yl)benzamide] results in decreased expression of SMARCE1 mRNA (PMID 27188386)
- [NOG protein co-treated with p-Chloromercuribenzoic Acid co-treated with dorsomorphin co-treated with 4-(5-benzo(1,3)dioxol-5-yl-4-pyridin-2-yl-1H-imidazol-2-yl)benzamide] results in decreased expression of SMIM14 mRNA (PMID 27188386)
- [NOG protein co-treated with p-Chloromercuribenzoic Acid co-treated with dorsomorphin co-treated with 4-(5-benzo(1,3)dioxol-5-yl-4-pyridin-2-yl-1H-imidazol-2-yl)benzamide] results in decreased expression of SMKR1 mRNA (PMID 27188386)
- [NOG protein co-treated with p-Chloromercuribenzoic Acid co-treated with dorsomorphin co-treated with 4-(5-benzo(1,3)dioxol-5-yl-4-pyridin-2-yl-1H-imidazol-2-yl)benzamide] results in decreased expression of SMOC1 mRNA (PMID 27188386)
- [NOG protein co-treated with p-Chloromercuribenzoic Acid co-treated with dorsomorphin co-treated with 4-(5-benzo(1,3)dioxol-5-yl-4-pyridin-2-yl-1H-imidazol-2-yl)benzamide] results in decreased expression of SNAP23 mRNA (PMID 27188386)
- [NOG protein co-treated with p-Chloromercuribenzoic Acid co-treated with dorsomorphin co-treated with 4-(5-benzo(1,3)dioxol-5-yl-4-pyridin-2-yl-1H-imidazol-2-yl)benzamide] results in decreased expression of SNCAIP mRNA (PMID 27188386)
- [NOG protein co-treated with p-Chloromercuribenzoic Acid co-treated with dorsomorphin co-treated with 4-(5-benzo(1,3)dioxol-5-yl-4-pyridin-2-yl-1H-imidazol-2-yl)benzamide] results in decreased expression of SOBP mRNA (PMID 27188386)
- [NOG protein co-treated with p-Chloromercuribenzoic Acid co-treated with dorsomorphin co-treated with 4-(5-benzo(1,3)dioxol-5-yl-4-pyridin-2-yl-1H-imidazol-2-yl)benzamide] results in decreased expression of SOX1 mRNA (PMID 27188386)
- [NOG protein co-treated with p-Chloromercuribenzoic Acid co-treated with dorsomorphin co-treated with 4-(5-benzo(1,3)dioxol-5-yl-4-pyridin-2-yl-1H-imidazol-2-yl)benzamide] results in decreased expression of SOX2 mRNA (PMID 27188386)
- [NOG protein co-treated with p-Chloromercuribenzoic Acid co-treated with dorsomorphin co-treated with 4-(5-benzo(1,3)dioxol-5-yl-4-pyridin-2-yl-1H-imidazol-2-yl)benzamide] results in decreased expression of SOX2-OT mRNA (PMID 27188386)
- [NOG protein co-treated with p-Chloromercuribenzoic Acid co-treated with dorsomorphin co-treated with 4-(5-benzo(1,3)dioxol-5-yl-4-pyridin-2-yl-1H-imidazol-2-yl)benzamide] results in decreased expression of SOX5 mRNA (PMID 27188386)
- [NOG protein co-treated with p-Chloromercuribenzoic Acid co-treated with dorsomorphin co-treated with 4-(5-benzo(1,3)dioxol-5-yl-4-pyridin-2-yl-1H-imidazol-2-yl)benzamide] results in decreased expression of SOX6 mRNA (PMID 27188386)
- [NOG protein co-treated with p-Chloromercuribenzoic Acid co-treated with dorsomorphin co-treated with 4-(5-benzo(1,3)dioxol-5-yl-4-pyridin-2-yl-1H-imidazol-2-yl)benzamide] results in decreased expression of SP5 mRNA (PMID 27188386)
- [NOG protein co-treated with p-Chloromercuribenzoic Acid co-treated with dorsomorphin co-treated with 4-(5-benzo(1,3)dioxol-5-yl-4-pyridin-2-yl-1H-imidazol-2-yl)benzamide] results in decreased expression of SPIN3 mRNA (PMID 27188386)
- [NOG protein co-treated with p-Chloromercuribenzoic Acid co-treated with dorsomorphin co-treated with 4-(5-benzo(1,3)dioxol-5-yl-4-pyridin-2-yl-1H-imidazol-2-yl)benzamide] results in decreased expression of SPIRE1 mRNA (PMID 27188386)
- [NOG protein co-treated with p-Chloromercuribenzoic Acid co-treated with dorsomorphin co-treated with 4-(5-benzo(1,3)dioxol-5-yl-4-pyridin-2-yl-1H-imidazol-2-yl)benzamide] results in decreased expression of SPON1 mRNA (PMID 27188386)
- [NOG protein co-treated with p-Chloromercuribenzoic Acid co-treated with dorsomorphin co-treated with 4-(5-benzo(1,3)dioxol-5-yl-4-pyridin-2-yl-1H-imidazol-2-yl)benzamide] results in decreased expression of SQLE mRNA (PMID 27188386)
- [NOG protein co-treated with p-Chloromercuribenzoic Acid co-treated with dorsomorphin co-treated with 4-(5-benzo(1,3)dioxol-5-yl-4-pyridin-2-yl-1H-imidazol-2-yl)benzamide] results in decreased expression of SREBF2 mRNA (PMID 27188386)
- [NOG protein co-treated with p-Chloromercuribenzoic Acid co-treated with dorsomorphin co-treated with 4-(5-benzo(1,3)dioxol-5-yl-4-pyridin-2-yl-1H-imidazol-2-yl)benzamide] results in decreased expression of SSX2IP mRNA (PMID 27188386)
- [NOG protein co-treated with p-Chloromercuribenzoic Acid co-treated with dorsomorphin co-treated with 4-(5-benzo(1,3)dioxol-5-yl-4-pyridin-2-yl-1H-imidazol-2-yl)benzamide] results in decreased expression of STAMBP mRNA (PMID 27188386)
- [NOG protein co-treated with p-Chloromercuribenzoic Acid co-treated with dorsomorphin co-treated with 4-(5-benzo(1,3)dioxol-5-yl-4-pyridin-2-yl-1H-imidazol-2-yl)benzamide] results in decreased expression of STK32A mRNA (PMID 27188386)
- [NOG protein co-treated with p-Chloromercuribenzoic Acid co-treated with dorsomorphin co-treated with 4-(5-benzo(1,3)dioxol-5-yl-4-pyridin-2-yl-1H-imidazol-2-yl)benzamide] results in decreased expression of STOX1 mRNA (PMID 27188386)
- [NOG protein co-treated with p-Chloromercuribenzoic Acid co-treated with dorsomorphin co-treated with 4-(5-benzo(1,3)dioxol-5-yl-4-pyridin-2-yl-1H-imidazol-2-yl)benzamide] results in decreased expression of SULF1 mRNA (PMID 27188386)
- [NOG protein co-treated with p-Chloromercuribenzoic Acid co-treated with dorsomorphin co-treated with 4-(5-benzo(1,3)dioxol-5-yl-4-pyridin-2-yl-1H-imidazol-2-yl)benzamide] results in decreased expression of SUV39H2 mRNA (PMID 27188386)
- [NOG protein co-treated with p-Chloromercuribenzoic Acid co-treated with dorsomorphin co-treated with 4-(5-benzo(1,3)dioxol-5-yl-4-pyridin-2-yl-1H-imidazol-2-yl)benzamide] results in decreased expression of SYNCRIP mRNA (PMID 27188386)
- [NOG protein co-treated with p-Chloromercuribenzoic Acid co-treated with dorsomorphin co-treated with 4-(5-benzo(1,3)dioxol-5-yl-4-pyridin-2-yl-1H-imidazol-2-yl)benzamide] results in decreased expression of SYT9 mRNA (PMID 27188386)
- [NOG protein co-treated with p-Chloromercuribenzoic Acid co-treated with dorsomorphin co-treated with 4-(5-benzo(1,3)dioxol-5-yl-4-pyridin-2-yl-1H-imidazol-2-yl)benzamide] results in decreased expression of TAF9B mRNA (PMID 27188386)
- [NOG protein co-treated with p-Chloromercuribenzoic Acid co-treated with dorsomorphin co-treated with 4-(5-benzo(1,3)dioxol-5-yl-4-pyridin-2-yl-1H-imidazol-2-yl)benzamide] results in decreased expression of TCEAL2 mRNA (PMID 27188386)
- [NOG protein co-treated with p-Chloromercuribenzoic Acid co-treated with dorsomorphin co-treated with 4-(5-benzo(1,3)dioxol-5-yl-4-pyridin-2-yl-1H-imidazol-2-yl)benzamide] results in decreased expression of TCF25 mRNA (PMID 27188386)
- [NOG protein co-treated with p-Chloromercuribenzoic Acid co-treated with dorsomorphin co-treated with 4-(5-benzo(1,3)dioxol-5-yl-4-pyridin-2-yl-1H-imidazol-2-yl)benzamide] results in decreased expression of TEKT2 mRNA (PMID 27188386)
- [NOG protein co-treated with p-Chloromercuribenzoic Acid co-treated with dorsomorphin co-treated with 4-(5-benzo(1,3)dioxol-5-yl-4-pyridin-2-yl-1H-imidazol-2-yl)benzamide] results in decreased expression of TFDP2 mRNA (PMID 27188386)
- [NOG protein co-treated with p-Chloromercuribenzoic Acid co-treated with dorsomorphin co-treated with 4-(5-benzo(1,3)dioxol-5-yl-4-pyridin-2-yl-1H-imidazol-2-yl)benzamide] results in decreased expression of TINCR mRNA (PMID 27188386)
- [NOG protein co-treated with p-Chloromercuribenzoic Acid co-treated with dorsomorphin co-treated with 4-(5-benzo(1,3)dioxol-5-yl-4-pyridin-2-yl-1H-imidazol-2-yl)benzamide] results in decreased expression of TKFC mRNA (PMID 27188386)
- [NOG protein co-treated with p-Chloromercuribenzoic Acid co-treated with dorsomorphin co-treated with 4-(5-benzo(1,3)dioxol-5-yl-4-pyridin-2-yl-1H-imidazol-2-yl)benzamide] results in decreased expression of TMEM107 mRNA (PMID 27188386)
- [NOG protein co-treated with p-Chloromercuribenzoic Acid co-treated with dorsomorphin co-treated with 4-(5-benzo(1,3)dioxol-5-yl-4-pyridin-2-yl-1H-imidazol-2-yl)benzamide] results in decreased expression of TMEM108 mRNA (PMID 27188386)
- [NOG protein co-treated with p-Chloromercuribenzoic Acid co-treated with dorsomorphin co-treated with 4-(5-benzo(1,3)dioxol-5-yl-4-pyridin-2-yl-1H-imidazol-2-yl)benzamide] results in decreased expression of TMEM132D mRNA (PMID 27188386)
- [NOG protein co-treated with p-Chloromercuribenzoic Acid co-treated with dorsomorphin co-treated with 4-(5-benzo(1,3)dioxol-5-yl-4-pyridin-2-yl-1H-imidazol-2-yl)benzamide] results in decreased expression of TMEM163 mRNA (PMID 27188386)
- [NOG protein co-treated with p-Chloromercuribenzoic Acid co-treated with dorsomorphin co-treated with 4-(5-benzo(1,3)dioxol-5-yl-4-pyridin-2-yl-1H-imidazol-2-yl)benzamide] results in decreased expression of TMEM178A mRNA (PMID 27188386)
- [NOG protein co-treated with p-Chloromercuribenzoic Acid co-treated with dorsomorphin co-treated with 4-(5-benzo(1,3)dioxol-5-yl-4-pyridin-2-yl-1H-imidazol-2-yl)benzamide] results in decreased expression of TMEM231 mRNA (PMID 27188386)
- [NOG protein co-treated with p-Chloromercuribenzoic Acid co-treated with dorsomorphin co-treated with 4-(5-benzo(1,3)dioxol-5-yl-4-pyridin-2-yl-1H-imidazol-2-yl)benzamide] results in decreased expression of TMEM35A mRNA (PMID 27188386)
- [NOG protein co-treated with p-Chloromercuribenzoic Acid co-treated with dorsomorphin co-treated with 4-(5-benzo(1,3)dioxol-5-yl-4-pyridin-2-yl-1H-imidazol-2-yl)benzamide] results in decreased expression of TMEM74 mRNA (PMID 27188386)
- [NOG protein co-treated with p-Chloromercuribenzoic Acid co-treated with dorsomorphin co-treated with 4-(5-benzo(1,3)dioxol-5-yl-4-pyridin-2-yl-1H-imidazol-2-yl)benzamide] results in decreased expression of TMTC4 mRNA (PMID 27188386)
- [NOG protein co-treated with p-Chloromercuribenzoic Acid co-treated with dorsomorphin co-treated with 4-(5-benzo(1,3)dioxol-5-yl-4-pyridin-2-yl-1H-imidazol-2-yl)benzamide] results in decreased expression of TNFRSF19 mRNA (PMID 27188386)
- [NOG protein co-treated with p-Chloromercuribenzoic Acid co-treated with dorsomorphin co-treated with 4-(5-benzo(1,3)dioxol-5-yl-4-pyridin-2-yl-1H-imidazol-2-yl)benzamide] results in decreased expression of TOB1-AS1 mRNA (PMID 27188386)
- [NOG protein co-treated with p-Chloromercuribenzoic Acid co-treated with dorsomorphin co-treated with 4-(5-benzo(1,3)dioxol-5-yl-4-pyridin-2-yl-1H-imidazol-2-yl)benzamide] results in decreased expression of TOLLIP-DT mRNA (PMID 27188386)
- [NOG protein co-treated with p-Chloromercuribenzoic Acid co-treated with dorsomorphin co-treated with 4-(5-benzo(1,3)dioxol-5-yl-4-pyridin-2-yl-1H-imidazol-2-yl)benzamide] results in decreased expression of TPBG mRNA (PMID 27188386)
- [NOG protein co-treated with p-Chloromercuribenzoic Acid co-treated with dorsomorphin co-treated with 4-(5-benzo(1,3)dioxol-5-yl-4-pyridin-2-yl-1H-imidazol-2-yl)benzamide] results in decreased expression of TRAPPC11 mRNA (PMID 27188386)
- [NOG protein co-treated with p-Chloromercuribenzoic Acid co-treated with dorsomorphin co-treated with 4-(5-benzo(1,3)dioxol-5-yl-4-pyridin-2-yl-1H-imidazol-2-yl)benzamide] results in decreased expression of TRMT1L mRNA (PMID 27188386)
- [NOG protein co-treated with p-Chloromercuribenzoic Acid co-treated with dorsomorphin co-treated with 4-(5-benzo(1,3)dioxol-5-yl-4-pyridin-2-yl-1H-imidazol-2-yl)benzamide] results in decreased expression of TRPC4 mRNA (PMID 27188386)
- [NOG protein co-treated with p-Chloromercuribenzoic Acid co-treated with dorsomorphin co-treated with 4-(5-benzo(1,3)dioxol-5-yl-4-pyridin-2-yl-1H-imidazol-2-yl)benzamide] results in decreased expression of TSC2 mRNA (PMID 27188386)
- [NOG protein co-treated with p-Chloromercuribenzoic Acid co-treated with dorsomorphin co-treated with 4-(5-benzo(1,3)dioxol-5-yl-4-pyridin-2-yl-1H-imidazol-2-yl)benzamide] results in decreased expression of TTYH1 mRNA (PMID 27188386)
- [NOG protein co-treated with p-Chloromercuribenzoic Acid co-treated with dorsomorphin co-treated with 4-(5-benzo(1,3)dioxol-5-yl-4-pyridin-2-yl-1H-imidazol-2-yl)benzamide] results in decreased expression of TWIST2 mRNA (PMID 27188386)
- [NOG protein co-treated with p-Chloromercuribenzoic Acid co-treated with dorsomorphin co-treated with 4-(5-benzo(1,3)dioxol-5-yl-4-pyridin-2-yl-1H-imidazol-2-yl)benzamide] results in decreased expression of UBE2J1 mRNA (PMID 27188386)
- [NOG protein co-treated with p-Chloromercuribenzoic Acid co-treated with dorsomorphin co-treated with 4-(5-benzo(1,3)dioxol-5-yl-4-pyridin-2-yl-1H-imidazol-2-yl)benzamide] results in decreased expression of ULK2 mRNA (PMID 27188386)
- [NOG protein co-treated with p-Chloromercuribenzoic Acid co-treated with dorsomorphin co-treated with 4-(5-benzo(1,3)dioxol-5-yl-4-pyridin-2-yl-1H-imidazol-2-yl)benzamide] results in decreased expression of UPK1A mRNA (PMID 27188386)
- [NOG protein co-treated with p-Chloromercuribenzoic Acid co-treated with dorsomorphin co-treated with 4-(5-benzo(1,3)dioxol-5-yl-4-pyridin-2-yl-1H-imidazol-2-yl)benzamide] results in decreased expression of VCAM1 mRNA (PMID 27188386)
- [NOG protein co-treated with p-Chloromercuribenzoic Acid co-treated with dorsomorphin co-treated with 4-(5-benzo(1,3)dioxol-5-yl-4-pyridin-2-yl-1H-imidazol-2-yl)benzamide] results in decreased expression of VTI1A mRNA (PMID 27188386)
